Type: complex
Organism: Homo sapiens

Targets:
[this complex] increases the expression of MYC by transcriptional regulation. PMID 24507716

Regulator: TDRD3-TOP3B type IA topoisomerase complex
Identifier: SIGNOR-C623
Members: TDRD3, TOP3B